Regulon: Glycine regulon
Species: Actinobacillus succinogenes 130Z
Database: RegPrecise 3
Biological process: Glycine metabolism
Effector: Glycine
Regulator family: RF00504
Regulog: Glycine - Pasteurellales
Regulator type: RNA regulatory element
Size: 1 genes in 1 operons
Method: comparative genomics reconstruction; positions are relative to the first gene's start codon

Regulated operons:
Operon glyP
  Element: CGAAGGTAGCTGGAG... at -252 (score 34.8); GACGAACCCTTGGAG... at -165 (score 56.2)
  glyP (Asuc_0747): Sodium/glycine symporter GlyP
